FCGR2B
Organism: Homo sapiens
Identifier: P31994
Protein name: Low affinity immunoglobulin gamma Fc region receptor II-b

Regulation collected from pathway and interaction resources:
FYN (Tyrosine-protein kinase Fyn) activates FCGR2B [DOMINO, HPRD, PhosphoSite, SPIKE, Wang, iPTMnet, phosphoELM; PMID 17474147, 10704309, 8756631]
LYN (Tyrosine-protein kinase Lyn) activates FCGR2B [HINT, HPRD, PhosphoNetworks, PhosphoPoint, PhosphoSite, SIGNOR, Wang, iPTMnet, phosphoELM; PMID 10382761, 9232445, 8756631]
IGHG1+IGLC1 complex acts on FCGR2B [Cellinker, ICELLNET; PMID 10623521, 10917521]
SRC (Proto-oncogene tyrosine-protein kinase Src) activates FCGR2B [DOMINO, KEGG, Li2012, SPIKE, dbPTM; PMID 17474147, 8756631]
BLK (Tyrosine-protein kinase Blk) activates FCGR2B [HPRD, PhosphoNetworks, PhosphoPoint, PhosphoSite, Wang, iPTMnet, phosphoELM; PMID 8756631]
MAPK1 (Mitogen-activated protein kinase 1) acts on FCGR2B [HPRD, NetPath, PhosphoPoint, SPIKE, Wang; PMID 15081531]
MAPK3 (Mitogen-activated protein kinase 3) acts on FCGR2B [HPRD, NetPath, PhosphoPoint, SPIKE, Wang; PMID 15081531]
MARCHF9 (E3 ubiquitin-protein ligase MARCHF9) inhibits FCGR2B [SIGNOR; PMID 19457934]
Signalling regulators without a cited paper, each activates FCGR2B: HCK, IGHV4-38-2, IGHV4-39, NCOA1 [KEGG]
YY1 (Transcriptional repressor protein YY1) induces transcription of FCGR2B [ExTRI, NTNU.Curated, TRRUST, DoRothEA confidence D; PMID 15153544, 17130130]
GATA4 (Transcription factor GATA-4) induces transcription of FCGR2B [TRRUST, DoRothEA confidence D; PMID 15153544]
hsa-miR-18a-5p targets the mRNA of FCGR2B [miRTarBase; PMID 24169826]
Phosphorylation at Tyr272 by LYN [KEA; PMID 8756631]; BLK [KEA; PMID 8756631]
Phosphorylation at Tyr273 by LYN [KEA; PMID 8756631]; BLK [KEA; PMID 8756631]
Phosphorylation at Tyr291 by LYN [KEA, PhosphoNetworks; PMID 8756631]; BLK [KEA, PhosphoNetworks; PMID 8756631]
Phosphorylation at Tyr292 by LYN [HPRD, KEA, PhosphoSite, SIGNOR, phosphoELM; PMID 8756631]; BLK [HPRD, KEA, PhosphoSite, phosphoELM; PMID 8756631]; SRC [Li2012, dbPTM; PMID 8756631]; FYN [HPRD, PhosphoSite, phosphoELM]
Binding partners, no direction known: APCS [HPRD, SPIKE; PMID 11359830, 16189514]; CRK [DOMINO, SPIKE; PMID 17474147]; ERG28 [HPRD, SPIKE; PMID 16169070]; GRB2 [SPIKE, Wang; PMID 15456754]; IGHG1 [HINT, Lit-BM-17, SPIKE; PMID 11567028, 23744091, 17145710]; NCK1 [DOMINO, SPIKE; PMID 17474147]; PLCG1 [DOMINO, InnateDB, Lit-BM-17, SPIKE; PMID 17474147]; PTPN11 [BioGRID, Wang; PMID 10382761]; PTPN6 [HINT, HPRD, IntAct, Lit-BM-17, SPIKE, Wang; PMID 8577729, 9603468, 7716523, 9148918, 16189514]

Intercellular roles and location: adhesion, cell adhesion, cell surface, extracellular, intracellular, plasma membrane, plasma membrane transmembrane, receptor, transmembrane
NetPath pathways: B cell receptor (BCR)